Possible Homo sapiens genes, matched automatically to the figure's text: DLX3, TDO2, IDO1, KMO, KATNB1, F11R, TSTD1

Caption: Major up- and down-stream steps of tryptophan – kynurenine metabolic pathway
Paper: Increased plasma levels of xanthurenic and kynurenic acids in type 2 diabetes. Gregory F Oxenkrug. Mol Neurobiol. ;52(2):805-810. PMC4558247, F1
Pathway figure: Major up- and down-stream steps of tryptophan – kynurenine metabolic pathway
